Chitin biosynthetic process (Dmel)
Organism: Drosophila melanogaster
Type: Gene Ontology causal activity model

Activities:
1. chitin synthase activity, enabled by kkv [PMID 36689563]
   UDP-N-acetyl-alpha-D-glucosamine(2-) => chitin
   occurs in: apical plasma membrane [PMID 25617778]
   part of: chitin biosynthetic process [PMID 16287975]

2. UDP-N-acetylglucosamine diphosphorylase activity, enabled by mmy [PMID 16793242]
   occurs in: cytosol [GO_REF:0000024]
   output: UDP-N-acetyl-alpha-D-glucosamine(2-) [PMID 16793242]
   part of: UDP-N-acetylglucosamine biosynthetic process [PMID 16793242]

Gene products: kkv, mmy